EC 3.4.24.11: neprilysin (BRENDA) (part 9 of 9)
Reaction: preferential cleavage of polypeptides between hydrophobic residues, particularly with Phe or Tyr at P1'

pH range:
- 4.5-8.5; Homo sapiens [Barros 2007]
- 6.5-7.5; Homo sapiens [Miners 2006, Miners 2008]
- 6.5-8.5; Canis lupus familiaris [Pryde 2007]
- 6.5-8.8 (pH 6.5: about 95% of maximal activity, pH 8.8.: about 40% of maximal activity, hydrolysis of pyroglutamyl-Leu-Asn-Phe-Thr-Pro-Asn-Trp-Gly-Thr-NH2); Ascaris suum [Sajid 1995]
- 6.5-9 (activity range, no activity at pH 5.0); Homo sapiens [McKinnie 2016]
- 7-10.3 (pH 7.0: about 40% of maximal activity, pH 10.3: about 25% of maximal activity); Mus musculus [Beynon 1981]
- 7-8.4 (about 80% of maximal activity at pH 7.0 and at pH 8.4, hydrolysis of hippuryl-Arg-Arg-Leu-2-naphthylamide); Bos taurus [Orlowski 1981]

Temperature optimum:
- 30 °C (assay at); Homo sapiens [Moss 2018]
- 35 °C (assay at); Drosophila melanogaster [Meyer 2009]
- 37 °C (assay at); Mus musculus, Rattus norvegicus, Homo sapiens [Li 2010, Morales-Mulia 2012, Chen 2010, Kuruppu 2014, Sato 2012, Sexton 2012, Morisaki 2013, Chin-Chan 2015, McKinnie 2016, Hornung 2019, de Oliveira 2018, Chen 2016, Burrell 2016]

Thermal stability:
- 65 °C (half-life: 20 min); Rattus norvegicus [Schulz 1991]

Crystal structure:
- 3D-QSAR studies on mercaptodipeptide inhibitors, using CoMFA and CoMSIA techniques and based on data of PDB entry 1R1I; Homo sapiens [Zaheer-ul-Haq 2009]
- crystal structures of the soluble extracellular domain of neprilysin (residues 52-749) complexed with various potent and competitive inhibitors. Vapour diffusion with 25% PEG 3350, 200 mM ammonium sulfate, 100 mM bis-tris, pH 7.5; Homo sapiens [Carter 2006]
- isolated extracellular catalytic domain of human neprilysin, 8 mg/ml protein in 25 mM Tris, 150 mM NaCl, and 2 mM MgCl2, pH 7.5, are mixed 1:1 with crystallisation buffer containing 0.2 M KNO3 and 20% w/v PEG 3350, 18°C, 1 month, X-ray diffracton structure determination and analysis at 1.9 A resolution; Homo sapiens [Moss 2018]
- purified recombinant enzyme mutant G399V/G714K in complex with inhibitor phorphoramidon, hanging drop vapor diffusion method, mixing of 0.001 ml of 10 mg/ml protein in 25 mM Tris-HCl, pH 7.0, 150 mM NaCl and 2 mM MgCl2 with 2 mM phosphoramidon, 0.001 ml of reservoir solution containing 100 mM HEPES, pH 7.0, 22% w/v PEG3350 and 200 mM NaCl, at 20°C, 2 weeks, rod shaped crystals, improvement by streak seeding, X-ray diffraction structure determination and analysis at 2.15 A resolution, modeling; Homo sapiens [Webster 2014]
- purified recombinant extracellular domain of human NEP (residues 54-749) in complex with LBQ657, hanging drop vapor diffusion method, mixing of 10 mg/ml protein in 20 mM Tris, pH 8.0, 125 mM NaCl, 2 mM MgCl2 and 1 mM in a 1:1 ratio with reservoir solution containing 25% w/v PEG 3350, 200 mM ammonium acetate, and 100 mM BisTris, pH 6.5, room temperature, overnight, X-ray diffraction structure determination and analysis at 2.0 A resolution, molecular replacement; Homo sapiens [Schiering 2016]

Cloning:
- 3 human cDNA types result from alternative splicing of exons 1, 2a, or 2b to the common exon 3; Homo sapiens [D'Adamio 1989]
- cloned into the pQE expression vector, resulting in the fusion of a hexahistidine at the N-terminus, expression in Escherichia coli; Lactococcus lactis [Lian 1996]
- cloning of the extracellular enzyme domain (52-750) with a is-tag and a gp64 signal sequence in pBAC-6 expression vector in Spodoptera frugiperda insect cells and recombinant expression of the His-tagged enzyme in insect cells and in Alzheimer disease mice using intracerebral injection of the NEP-expression vector. Accumulation of amyloid beta is significantly reduced and the behavioral performance of the mice is improved, phenotype, overview; Homo sapiens [Park 2013]
- expressed as a GST-fusion protein in Escherichia coli; Drosophila melanogaster [Meyer 2009]
- expression in 3xTg-AD mice containing, in addition to a PS1M146V knock-in gene, a human APP695 gene carrying the Swedish double mutation and a human four-repeat tau harboring the P30lL mutation; Homo sapiens [Guan 2009]
- expression in amyloid precursor protein transgenic mice; Homo sapiens [Spencer 2008]
- expression in mouse brain; Homo sapiens [El-Amouri 2008]
- expression of N-terminally FLAG-tagged wild-type and mutant enzymes in HEK-293 cell membranes; Homo sapiens [Sato 2012]
- generation of both neprilysin and amyloid precursor protein transgenic mice; Homo sapiens [Meilandt 2009]
- overexpression in transgenic mice; Homo sapiens [Rose 2009]
- quantitative real-time PCR enzyme expression analysis; Rattus norvegicus [de Oliveira 2018]
- recombinant expression in HEK-293T cells; Mus musculus [Becker 2018]
- recombinant expression of C-terminally Strep-tagged neprilysin residues Gly52-Trp749 with a cathepsin D leader sequence, comprising the extracellular domain of NEP, in Spodoptera frugiperda cells using the baculovirus transfection system; Homo sapiens [Schiering 2016]
- recombinant expression of His10-tagged wild-type and mutant enzymes in CHO suspension cells, recombinant expression of HA-tagged wild-type and mutant enzymes in Saccharomyces cerevisiae strain YMR307w; Homo sapiens [Webster 2014]
- recombinant expression of the N-terminally His6-tagged extracellular catalytic domain, NEP(Tyr51-Trp749), in Pichia pastoris strain GS115. The cytoplasmic (Gly1-Glu27) and transmembrane (Ile28-Ala50) domains of NEP are absent in the construct; Homo sapiens [Moss 2018]
- recombinant expression of wild-type and mutant C-terminally human serum albumin-fused extracellular domains of human NEP (amino acids 52-749) in CHO cells; Homo sapiens [Burrell 2016]
- recombinant expression of wild-type and mutant enzymes in HEK-293T cells; Homo sapiens [Sexton 2012]
- recombinant viral expression of NEP in primary neurons; Homo sapiens [Hornung 2019]
- recombinantly expressed; Mus musculus, Homo sapiens [Li 2010, Chen 2010]
- transgenic Drosophila melanogaster expressing human neprilysin and amyloid beta42; Homo sapiens [Iijima-Ando 2008]

Purification:
- native enzyme from human blood plasma by ammonium sulfate fractionation, and gel filtration; Homo sapiens [McKinnie 2016]
- recombinant C-terminally Strep-tagged neprilysin residues Gly52-Trp749 from Spodoptera frugiperda cells by concanavalin A affinity chromatography, dialysis, ammonium sulfate fractionation, hydrophobic interaction chromatography, anion exchange chromatography, and ultrafiltration; Homo sapiens [Schiering 2016]
- recombinant His10-tagged wild-type and mutant enzymes from CHO suspension cells by nickel affinity chromatography, recombinant HA-tagged wild-type and mutant enzymes from Saccharomyces cerevisiae strain YMR307w by immunoaffinity chromatography; Homo sapiens [Webster 2014]
- recombinant soluble screted His-tagged enzyme from Sf9 insect cells by affinity chromatography and gel filtration; Homo sapiens [Park 2013]
- recombinant wild-type and mutant C-terminally human serum albumin-fused extracellular domains of human NEP (amino acids 52-749) from CHO cells by affinity chromatography; Homo sapiens [Burrell 2016]

Application:
- analysis (the synthetic fluorogenic peptide substrate qf-Abeta(12-16)AAC is more sensitive to NEP than the previously reported peptide substrates, so that concentrations of NEP as low as 0.03 nM can be detected at peptide concentration of 0.002 mM. It can be used for high-throughput screening of compounds that upregulate NEP); Homo sapiens [Chen 2016]
- medicine (CD10, i.e. beta-secretase, expression is detected in 62.2% of prostate cancer samples and occurs preferentially in higher Gleason pattern. CD10 expression positively correlates with adverse tumor features such as elevated preoperative prostate-specific antigen, higher Gleason score, and advanced stage. Prostate-specific antigen recurrence is significantly associated with the staining pattern of CD10 expression. Outcome significantly declines from negative over membranous, membranous-cytoplasmic, to exclusively cytoplasmatic CD10 expression. In multivariate analysis, CD10 expression is an independent predictor for prostate-specific antigen failure); Homo sapiens [Fleischmann 2008]
- medicine (NEP is a target for Entresto used in treatment of heart failure); Homo sapiens [McKinnie 2016]
- medicine (engineered neprilysin can be a therapeutic for Alzheimer's disease due to its ability to degrade the peptide amyloid beta); Homo sapiens [Webster 2014]
- medicine (expression of neprilysin on the surface of leukocytes in mouse model of Alzheimer's disease reduces soluble brain amyloid beta peptide levels by 30% and lowers the accumulation of amyloid beta peptides by 50-60% when transplantation is performed at both young and early adult age. Peripheral neprilysin expression reduces amyloid-dependent performance deficits as measured by the Morris water maze test. Neprilysin expression results in the catabolism of amyloid beta to small, innocuous peptide fragments); Homo sapiens [Guan 2009]
- medicine (impaired cardiopulmonary vagal reflex control of heart rate is a feature of normal aging, and this deficit may be ameliorated by either atrium natriuretic peptide infusion or chronic neutral endopeptidase inhibition); Rattus norvegicus [Thomas 2008]
- medicine (in the Flemish variant of amyloid beta, resistance to degradation by nepriylsin may underlie the pathogenicity associated with the A21G mutantion in amyloid beta); Homo sapiens [Betts 2008]
- medicine (neprilysin can reduce the size and number of Abeta deposits in a transgenic mouse model. Neprilysin gene transfer therapy or other methods to increase endogenous neprilysin activity have the potential to prevent the accumulation of the amyloid Abeta peptide and as such may be able to prevent or delay the onset of Alzheimer#s disease); Mus musculus [Marr 2004]
- medicine (overexpression neprilysin at low levels in transgenic mouse affects primarily the levels of neuropeptide Y compared with other neuropeptides. Neprilysin cleaves neuropeptide Y in C-terminal fragments, whereas silcencing neprilysin reduces neuropeptide Y processing. Infusion of the most abundant neuropeptide Y fragments 21-36 and 31-36 into the brain of amyloid precursor protein transgenic mice ameliorates the neurodegenerative pathology in this model. The amidated neuropeptide Y fragments protect human neuronal cultures from the neurotoxic effects of amyloid beta); Homo sapiens [Rose 2009]
- medicine (overexpression of human neprilysin for 4 months in young amyloid precursor protein//DeltaPS1 double-transgenic mice results in reduction in amyloid beta peptide levels, attenuation of amyloid load, oxidative stress, and inflammation, and improved spatial orientation. The overall reduction in amyloidosis and associated pathogenetic changes in the brain results in decreased memory impairment by about 50%); Homo sapiens [El-Amouri 2008]
- medicine (since accumulation of neurotoxic amyloid beta peptide aggregates in the brain appears to be a causative agent in the pathophysiology of Alzheimer's disease, increased clearance of amyloid beta peptide resulting from overexpression of the enzyme exhibits therapeutic potential for Alzheimer's disease); Homo sapiens [Pope 2014]
- medicine (sustained expression of a lentiviral vector carrying the neprilysin gene in amyloid precursor protein transgenic mice for up to 6 months lowers not only the amyloid plaque load but also reduces the levels of intracellular amyloid beta immunoreactivity. This is associated with improved behavioral performance in the water maze test and ameliorates the dendritic and synaptic pathology in the amyloid precursor protein transgenic mice); Homo sapiens [Spencer 2008]
- medicine (the enzyme is a potential therapeutic source for degradation of deposited amyloid beta in Alzheimer's disease); Homo sapiens [Park 2013]
- medicine (upregulation of neprilysin (NEP) to reduce amyloid-beta (Abeta) accumulation in the brain is a promising strategy for the prevention of Alzheimer's disease (AD)); Homo sapiens [Chen 2016]
- molecular biology (the established assay is extremely sensitive to neprilysin, but insensitive, or much less sensitive, to other Abeta-degrading enzymes. As low as 0.1 nM of neprilysin can be detected); Homo sapiens [Chen 2010]
- pharmacology (inhibitor thiorphan might be effective for reducing elevated A-type natriuretic peptide levels in sepsis. Plasma and lung A-type natriuretic peptide levels in rats treated with lipopolysaccharide are significantly higher than those in the control group, but are significantly decreased by thiorphan administration. Natriuretic peptide receptor-A mRNA levels do not differ significantly among the groups. Natriuretic peptide receptor-C mRNA levels in animals treated with lipopolysaccharide plus thiorphan group are significantly higher than those in the other groups); Rattus norvegicus [Maeshiro 2008]

Names used:
- Abeta-degrading enzyme; Homo sapiens [Chen 2016]
- acute lymphoblastic leukemia antigen; Homo sapiens [D'Adamio 1989]
- atriopeptidase; Homo sapiens [Schiering 2016]
- CALLA; Homo sapiens, Rattus norvegicus, Mus musculus [Oefner 2007, Kuruppu 2014, Morisaki 2013]
- CD10; Homo sapiens, Rattus norvegicus, Mus musculus [Oefner 2007, Kuruppu 2014, Morisaki 2013]
- CD10/neutral endopeptidase; Homo sapiens [Gabrilovac 2004]
- CD10/neutral endopeptidase 24.11; Homo sapiens [Song 2004]
- common acute lymphoblastic leukemia antigen; Homo sapiens [Milhiet 1992, Kuruppu 2014]
- endopeptidase CD10; Homo sapiens [Gunia 2010]
- endopeptidase-24.11; Homo sapiens [Kuruppu 2014]
- enkephalinase; Homo sapiens, Rattus norvegicus [Oefner 2007, Morales-Mulia 2012, Kuruppu 2014, Schiering 2016]
- EP24.11; Homo sapiens [Broccolini 2006]
- membrane metallo-endopeptidase; Rattus norvegicus [Morisaki 2013]
- MME; Rattus norvegicus [Morisaki 2013]
- NEP; Homo sapiens, Mus musculus, Rattus norvegicus, Bos taurus, Sus scrofa [Rice 2004, Marr 2004, Broccolini 2006, Carter 2006, Oefner 2007, Goodman 2006, Miners 2008, Daily 2006, Belyaev 2009, Davidson 2009, Fitzpatrick 2009, Davies 2009, Gu 2010, Huehne 2010, Sekiguchi 2009, Hafez 2011, Glossop 2011, Morales-Mulia 2012, Leuchte 2015, Kuruppu 2014, Park 2013, Marr 2014, Pope 2014, Sato 2012, Sexton 2012]
- NEP; further papers [Morisaki 2013, Webster 2014, Chin-Chan 2015, Poras 2017, McKinnie 2016, Hornung 2019, Moss 2018, Ul-Haq 2016, de Oliveira 2018, Becker 2018, Chen 2016, Burrell 2016]
- NEP 24.11; Sus scrofa [Trebbien 2004]
- NEP, enkephalinase, neutrophil cluster-differentiation antigen 10, common acute lymphoblastic leukemia antigen; Homo sapiens [Miners 2006]
- NEP-1; Caenorhabditis elegans [Spanier 2005]
- NEP/CD10; Homo sapiens [Song 2004]
- NEP2; Mus musculus [Oh-Hashi 2008]
- NEP4A; Drosophila melanogaster [Meyer 2009]
- NEP4B; Drosophila melanogaster [Meyer 2009]
- neprilypsin; Mus musculus [Zraika 2010]
- neprilysin; Homo sapiens, Rattus norvegicus, Bos taurus, Mus musculus, Oryctolagus cuniculus [Belyaev 2009, Fitzpatrick 2009, Liang 2010, Gu 2010, Ruilope 2010, Gunia 2010, Huehne 2010, Sekiguchi 2009, Jacob 2009, Hafez 2011, Groubman 2010, Glossop 2011, Li 2010, Chen 2010]
- neprilysin 4 (two isoforms exist due to different splice-variants: larger isoform A is expressed as a membrane bound protein and isoform B lacking the N-terminal cytosolic and transmembrane region is expressed as a soluble protein); Drosophila melanogaster [Meyer 2009]
- neutral endopeptidase; Rattus norvegicus, Mus musculus, Bos taurus, Homo sapiens, Sus scrofa [Sansoe 2006, Davidson 2009, Fitzpatrick 2009, Davies 2009, Leuchte 2015, Webster 2014, Becker 2018, Schiering 2016]
- neutral endopeptidase 24.11; Sus scrofa, Homo sapiens [Trebbien 2004, Leuchte 2015]
- neutral endopeptidase 24.11/CD10; Homo sapiens [Kajiyama 2005]
- NL-1; Mus musculus [Oh-Hashi 2008]
- SEP; Mus musculus [Oh-Hashi 2008]
- skin fibroblast elastase; Homo sapiens, Rattus norvegicus, Mus musculus [Morisaki 2013]

References:
[Beynon 1981] Beynon, R.J.; Shannon, J.D.; Bond, J.S. Purification and characterization of a metallo-endoproteinase from mouse kidney (1981), Biochem. J., 199, 591-598.
[D'Adamio 1989] D'Adamio, L.; Shipp, M.A.; Masteller, E.L.; Reinherz, E.L. Organization of the gene encoding common acute lymphoblastic leukemia antigen (neutral endopeptidase 24.11): multiple miniexons and separate 5 untranslated regions (1989), Proc. Natl. Acad. Sci. USA, 86, 7103-7107.
[Sajid 1995] Sajid, M.; Isaac, R.E. Identification and properties of a neuropeptide-degrading endopeptidase (neprilysin) of Ascaris suum muscle (1995), Parasitology, 111, 599-608.
[Lian 1996] Lian, W.; Wu, D.; Konings, W.N.; Mierau, I.; Hersh, L.B. Heterologous expression and characterization of recombinant Lactococcus lactis neutral endopeptidase (neprilysin) (1996), Arch. Biochem. Biophys., 333, 121-126.
[Orlowski 1981] Orlowski, M.; Wilk, S. Purification and specificity of a membrane-bound metalloendopeptidase from bovine pituitaries (1981), Biochemistry, 20, 4942-4950.
[Schulz 1991] Schulz, R.; Sakane, Y.; Berry, C.; Ghai, R. Characterisation of neutral endopeptidase 3.4.24.11 (NEP) in the kidney: comparison between normotensive, genetically hypertensive and experimentally hypertensive rats (1991), J. Enzyme Inhib., 4, 347-358.
[Milhiet 1992] Milhiet, P.E.; Dennin, F.; Giocondi, M.C.; le Grimellec, C.; Garbay-Jaureguiberry, C.; Boucheix, C.; Roques, B.P. Detection of neutral endopeptidase-24.11/CD10 by flow cytometry and photomicroscopy using a new fluorescent inhibitor (1992), Anal. Biochem., 205, 57-64.
[Gabrilovac 2004] Gabrilovac, J.; Cupic, B.; Breljak, D.; Zekusic, M.; Boranic, M. Expression of CD13/aminopeptidase N and CD10/neutral endopeptidase on cultured human keratinocytes (2004), Immunol. Lett., 91, 39-47.
[Trebbien 2004] Trebbien, R.; Klarskov, L.; Olesen, M.; Holst, J.J.; Carr, R.D.; Deacon, C.F. Neutral endopeptidase 24.11 is important for the degradation of both endogenous and exogenous glucagon in anesthetized pigs (2004), Am. J. Physiol. Endocrinol. Metab., 287, E431-E438.
[Sansoe 2006] Sansoe, G.; Aragno, M.; Mastrocola, R.; Cutrin, J.C.; Silvano, S.; Mengozzi, G.; Smedile, A.; Rosina, F.; Danni, O.; Rizzetto, M. Overexpression of kidney neutral endopeptidase (EC 3.4.24.11) and renal function in experimental cirrhosis (2006), Am. J. Physiol. Renal Physiol., 290, F1337-F1343.
[Rice 2004] Rice, G.I.; Thomas, D.A.; Grant, P.J.; Turner, A.J.; Hooper, N.M. Evaluation of angiotensin-converting enzyme (ACE), its homologue ACE2 and neprilysin in angiotensin peptide metabolism (2004), Biochem. J., 383, 45-51.
[Kajiyama 2005] Kajiyama, H.; Shibata, K.; Terauchi, M.; Morita, T.; Ino, K.; Mizutani, S.; Kikkawa, F. Neutral endopeptidase 24.11/CD10 suppresses progressive potential in ovarian carcinoma in vitro and in vivo (2005), Clin. Cancer Res., 11, 1798-1808.
[Spanier 2005] Spanier, B.; Stuerzenbaum, S.R.; Holden-Dye, L.M.; Baumeister, R. Caenorhabditis elegans neprilysin NEP-1: an effector of locomotion and pharyngeal pumping (2005), J. Mol. Biol., 352, 429-437.
[Marr 2004] Marr, R.A.; Guan, H.; Rockenstein, E.; Kindy, M.; Gage, F.H.; Verma, I.; Masliah, E.; Hersh, L.B. Neprilysin regulates amyloid Beta peptide levels (2004), J. Mol. Neurosci., 22, 5-11.
[Broccolini 2006] Broccolini, A.; Gidaro, T.; Morosetti, R.; Gliubizzi, C.; Servidei, T.; Pescatori, M.; Tonali, P.A.; Ricci, E.; Mirabella, M. Neprilysin participates in skeletal muscle regeneration and is accumulated in abnormal muscle fibres of inclusion body myositis (2006), J. Neurochem., 96, 777-789.
[Carter 2006] Carter, T.L.; Pedrini, S.; Ghiso, J.; Ehrlich, M.E.; Gandy, S. Brain neprilysin activity and susceptibility to transgene-induced Alzheimer amyloidosis (2006), Neurosci. Lett., 392, 235-239.
[Song 2004] Song, J.; Aumueller, G.; Xiao, F.; Wilhelm, B.; Albrecht, M. Cell specific expression of CD10/neutral endopeptidase 24.11 gene in human prostatic tissue and cells (2004), Prostate, 58, 394-405.
[Oefner 2007] Oefner, C.; Pierau, S.; Schulz, H.; Dale, G.E. Structural studies of a bifunctional inhibitor of neprilysin and DPP-IV (2007), Acta Crystallogr. Sect. D, 63, 975-981.
[Oh-Hashi 2008] Oh-Hashi, K.; Ohkubo, K.; Shizu, K.; Fukuda, H.; Hirata, Y.; Kiuchi, K. Biosynthesis, processing, trafficking, and enzymatic activity of mouse neprilysin 2 (2008), Mol. Cell. Biochem., 313, 103-111.
[Barros 2007] Barros, N.M.; Campos, M.; Bersanetti, P.A.; Oliveira, V.; Juliano, M.A.; Boileau, G.; Juliano, L.; Carmona, A.K. Neprilysin carboxydipeptidase specificity studies and improvement in its detection with fluorescence energy transfer peptides (2007), Biol. Chem., 388, 447-455.
[Pryde 2007] Pryde, D.C.; Cook, A.S.; Burring, D.J.; Jones, L.H.; Foll, S.; Platts, M.Y.; Sanderson, V.; Corless, M.; Stobie, A.;Middleton, D.S.; Foster, L.; Barker, L.; Van Der Graaf, P.; Stacey, P.; Kohl, C.; Coggon, S.; Beaumont, K. Novel selective inhibitors of neutral endopeptidase for the treatment of female sexual arousal disorder (2007), Bioorg. Med. Chem., 15, 142-159.
[Goodman 2006] Goodman, O.B.; Febbraio, M.; Simantov, R.; Zheng, R.; Shen, R.; Silverstein, R.L.; Nanus, D.M. Neprilysin inhibits angiogenesis via proteolysis of fibroblast growth factor-2 (2006), J. Biol. Chem., 281, 33597-33605.
[Miners 2006] Miners, J.S.; Van Helmond, Z.; Chalmers, K.; Wilcock, G.; Love, S.; Kehoe, P.G. Decreased expression and activity of neprilysin in Alzheimer disease are associated with cerebral amyloid angiopathy (2006), J. Neuropathol. Exp. Neurol., 65, 1012-1021.
[Miners 2008] Miners, J.S.; Verbeek, M.M.; Rikkert, M.O.; Kehoe, P.G.; Love, S. Immunocapture-based fluorometric assay for the measurement of neprilysin-specific enzyme activity in brain tissue homogenates and cerebrospinal fluid (2008), J. Neurosci. Methods, 167, 229-236.
[Daily 2006] Daily, A.; Nath, A.; Hersh, L.B. Tat peptides inhibit neprilysin (2006), J. NeuroVirol., 12, 153-160.
[El-Amouri 2008] El-Amouri, S.S.; Zhu, H.; Yu, J.; Marr, R.; Verma, I.M.; Kindy, M.S. Neprilysin: an enzyme candidate to slow the progression of Alzheimer's disease (2008), Am. J. Pathol., 172, 1342-1354.
[Spencer 2008] Spencer, B.; Marr, R.A.; Rockenstein, E.; Crews, L.; Adame, A.; Potkar, R.; Patrick, C.; Gage, F.H.; Verma, I.M.; Masliah, E. Long-term neprilysin gene transfer is associated with reduced levels of intracellular Abeta and behavioral improvement in APP transgenic mice (2008), BMC Neurosci., 9, 109.
[Fleischmann 2008] Fleischmann, A.; Schlomm, T.; Huland, H.; Koellermann, J.; Simon, P.; Mirlacher, M.; Salomon, G.; Chun, F.H.; Steuber, T.; Simon, R.; Sauter, G.; Graefen, M.; Erbersdobler, A. Distinct subcellular expression patterns of neutral endopeptidase (CD10) in prostate cancer predict diverging clinical courses in surgically treated patients (2008), Clin. Cancer Res., 14, 7838-7842.
[Thomas 2008] Thomas, C.J.; McAllen, R.M.; Salo, L.M.; Woods, R.L. Restorative effect of atrial natriuretic peptide or chronic neutral endopeptidase inhibition on blunted cardiopulmonary vagal reflexes in aged rats (2008), Hypertension, 52, 696-701.
[Iijima-Ando 2008] Iijima-Ando, K.; Hearn, S.A.; Granger, L.; Shenton, C.; Gatt, A.; Chiang, H.C.; Hakker, I.; Zhong, Y.; Iijima, K. Overexpression of neprilysin reduces Alzheimer amyloid-beta42 (Abeta42)-induced neuron loss and intraneuronal Abeta42 deposits but causes a reduction in cAMP-responsive element-binding protein-mediated transcription, age-dependent axon pathology, and premature death in Drosophila (2008), J. Biol. Chem., 283, 19066-19076.
[Guan 2009] Guan, H.; Liu, Y.; Daily, A.; Police, S.; Kim, M.H.; Oddo, S.; LaFerla, F.M.; Pauly, J.R.; Murphy, M.P.; Hersh, L.B. Peripherally expressed neprilysin reduces brain amyloid burden: a novel approach for treating Alzheimer's disease (2009), J. Neurosci. Res., 87, 1462-1473.
[Rose 2009] Rose, J.B.; Crews, L.; Rockenstein, E.; Adame, A.; Mante, M.; Hersh, L.B.; Gage, F.H.; Spencer, B.; Potkar, R.; Marr, R.A.; Masliah, E. Neuropeptide Y fragments derived from neprilysin processing are neuroprotective in a transgenic model of Alzheimer's disease (2009), J. Neurosci., 29, 1115-1125.
[Meilandt 2009] Meilandt, W.J.; Cisse, M.; Ho, K.; Wu, T.; Esposito, L.A.; Scearce-Levie, K.; Cheng, I.H.; Yu, G.Q.; Mucke, L. Neprilysin overexpression inhibits plaque formation but fails to reduce pathogenic Abeta oligomers and associated cognitive deficits in human amyloid precursor protein transgenic mice (2009), J. Neurosci., 29, 1977-1986.
[Zaheer-ul-Haq 2009] Zaheer-ul-Haq, M.S.; Iqbal, S. Receptor-based 3D-QSAR study for recognizing true binding mode of mercaptoacyldipeptides at the active site of neutral endopeptidase (2009), Med. Chem., 5, 50-65.
[Betts 2008] Betts, V.; Leissring, M.A.; Dolios, G.; Wang, R.; Selkoe, D.J.; Walsh, D.M. Aggregation and catabolism of disease-associated intra-Abeta mutations: reduced proteolysis of AbetaA21G by neprilysin (2008), Neurobiol. Dis., 31, 442-450.
[Maeshiro 2008] Maeshiro, K.; Takamori, S.; Mifune, H.; Matsuo, T.; Kimura, N.Y.; Honda, J.; Shirouzu, K. Changes in A-type natriuretic peptide and its receptors induced by a neutral endopeptidase inhibitor in a rat model of sepsis (2008), Surg. Today, 38, 130-134.
[Belyaev 2009] Belyaev, N.; Nalivaeva, N.; Makova, N.; Turner, A. Neprilysin gene expression requires binding of the amyloid precursor protein intracellular domain to its promoter: Implications for Alzheimer disease (2009), EMBO Rep., 10, 94-100.
[Davidson 2009] Davidson, E.; Coppey, L.; Lu, B.; Arballo, V.; Calcutt, N.A.; Gerard, C.; Yorek, M. The roles of streptozotocin neurotoxicity and neutral endopeptidase in murine experimental diabetic neuropathy (2009), Exp. Diabetes Res., 2009, 431980.
[Fitzpatrick 2009] Fitzpatrick, P.A.; Guinan, A.F.; Walsh, T.G.; Murphy, R.P.; Killeen, M.T.; Tobin, N.P.; Pierotti, A.R.; Cummins, P.M. Down-regulation of neprilysin (EC3.4.24.11) expression in vascular endothelial cells by laminar shear stress involves NADPH oxidase-dependent ROS production (2009), Int. J. Biochem. Cell Biol., 41, 2287-2294.
[Zraika 2010] Zraika, S.; Aston-Mourney, K.; Marek, P.; Hull, R.L.; Green, P.S.; Udayasankar, J.; Subramanian, S.L.; Raleigh, D.P.; Kahn, S.E. Neprilysin impedes islet amyloid formation by inhibition of fibril formation rather than peptide degradation (2010), J. Biol. Chem., 285, 18177-18183.
[Liang 2010] Liang, K.; Yang, L.; Yin, C.; Xiao, Z.; Zhang, J.; Liu, Y.; Huang, J. Estrogen stimulates degradation of beta-amyloid peptide by up-regulating neprilysin (2010), J. Biol. Chem., 285, 935-942.
[Meyer 2009] Meyer, H.; Panz, M.; Zmojdzian, M.; Jagla, K.; Paululat, A. Neprilysin 4, a novel endopeptidase from Drosophila melanogaster, displays distinct substrate specificities and exceptional solubility states (2009), J. Exp. Biol., 212, 3673-3683.
[Davies 2009] Davies, K.P. The role of opiorphins (endogenous neutral endopeptidase inhibitors) in urogenital smooth muscle biology (2009), J. Sex Med., 6 Suppl 3, 286-291.
[Gu 2010] Gu, J.; Noe, A.; Chandra, P.; Al-Fayoumi, S.; Ligueros-Saylan, M.; Sarangapani, R.; Maahs, S.; Ksander, G.; Rigel, D.F.; Jeng, A.Y.; Lin, T.H.; Zheng, W.; Dole, W.P. Pharmacokinetics and pharmacodynamics of LCZ696, a novel dual-acting angiotensin receptor-neprilysin inhibitor (ARNi) (2010), J. Clin. Pharmacol., 50, 401-414.
[Ruilope 2010] Ruilope, L.M.; Dukat, A.; Boehm, M.; Lacourciere, Y.; Gong, J.; Lefkowitz, M.P. Blood-pressure reduction with LCZ696, a novel dual-acting inhibitor of the angiotensin II receptor and neprilysin: a randomised, double-blind, placebo-controlled, active comparator study (2010), Lancet, 375, 1255-1266.
[Gunia 2010] Gunia, S. Molecular interaction between arsenic hydrate microcrystals and the cell-surface endopeptidase CD10 (neprilysin) - a possible link to the development of renal and cutaneous malignancies upon occupational exposure to arsenic compounds? (2010), Med. Hypotheses, 75, 35-37.
[Huehne 2010] Huehne, K.; Schaal, U.; Leis, S.; Uebe, S.; Gosso, M.F.; van den Maagdenberg, A.M.; Maihoefner, C.; Birklein, F.; Rautenstrauss, B.; Winterpacht, A. Lack of genetic association of neutral endopeptidase (NEP) with complex regional pain syndrome (CRPS) (2010), Neurosci. Lett., 472, 19-23.
[Sekiguchi 2009] Sekiguchi, H.; Habuchi, C.; Iritani, S.; Arai, T.; Ozaki, N. Expression of neprilysin, somatostatin and the somatostatin sst5 receptor in the hippocampal formation of brains from Alzheimers disease patients (2009), Psychogeriatrics, 9, 132-138.
[Jacob 2009] Jacob, S.; Deyo, D.J.; Cox, R.A.; Traber, D.L.; Herndon, D.N.; Hawkins, H.K. Mechanisms of toxic smoke inhalation and burn injury: role of neutral endopeptidase and vascular leakage in mice (2009), Toxicol. Mech. Methods, 19, 191-196.
[Hafez 2011] Hafez, D.; Huang, J.Y.; Huynh, A.M.; Valtierra, S.; Rockenstein, E.; Bruno, A.M.; Lu, B.; DesGroseillers, L.; Masliah, E.; Marr, R.A. Neprilysin-2 is an important beta-amyloid degrading enzyme (2011), Am. J. Pathol., 178, 306-312.
[Groubman 2010] Groubman, M.A.; Kamanina, Y.V.; Petrushanko, I.I.u.; Rubtsov, A.M.; Lopina, O.D. Neutral endopeptidase neprilysin is copurified with Na,K-ATPase from rabbit outer medulla and hydrolyzes its alpha-subunit (2010), Biochemistry (Moscow), 75, 1281-1284.
[Glossop 2011] Glossop, M.S.; Bazin, R.J.; Dack, K.N.; Fox, D.N.; MacDonald, G.A.; Mills, M.; Owen, D.R.; Phillips, C.; Reeves, K.A.; Ringer, T.J.; Strang, R.S.; Watson, C.A. Synthesis and evaluation of heteroarylalanine diacids as potent and selective neutral endopeptidase inhibitors (2011), Bioorg. Med. Chem. Lett., 21, 3404-3406.
[Li 2010] Li, M.; Sun, M.; Liu, Y.; Yu, J.; Yang, H.; Fan, D.; Chui, D. Copper downregulates neprilysin activity through modulation of neprilysin degradation (2010), J. Alzheimers Dis., 19, 161-169.
[Morales-Mulia 2012] Morales-Mulia, M.; de Gortari, P.; Amaya, M.I.; Mendez, M. Activity and expression of enkephalinase and aminopeptidase N in regions of the mesocorticolimbic system are selectively modified by acute ethanol administration (2012), J. Mol. Neurosci., 46, 58-67.
[Chen 2010] Chen, P.T.; Liao, T.Y.; Hu, C.J.; Wu, S.T.; Wang, S.S.; Chen, R.P. A highly sensitive peptide substrate for detecting two Ass-degrading enzymes: neprilysin and insulin-degrading enzyme (2010), J. Neurosci. Methods, 190, 57-62.
[Leuchte 2015] Leuchte, H.H.; Prechtl, C.; Callegari, J.; Meis, T.; Haziraj, S.; Bevec, D.; Behr, J. Augmentation of the effects of vasoactive intestinal peptide aerosol on pulmonary hypertension via coapplication of a neutral endopeptidase 24.11 inhibitor (2015), Am. J. Physiol. Lung Cell Mol. Physiol., 308, L563-L568.
[Kuruppu 2014] Kuruppu, S.; Rajapakse, N.W.; Minond, D.; Smith, A.I. Production of soluble neprilysin by endothelial cells (2014), Biochem. Biophys. Res. Commun., 446, 423-427.
[Park 2013] Park, M.H.; Lee, J.K.; Choi, S.; Ahn, J.; Jin, H.K.; Park, J.S.; Bae, J.S. Recombinant soluble neprilysin reduces amyloid-beta accumulation and improves memory impairment in Alzheimers disease mice (2013), Brain Res., 1529, 113-124.
[Marr 2014] Marr, R.A.; Hafez, D.M. Amyloid-beta and Alzheimers disease: the role of neprilysin-2 in amyloid-beta clearance (2014), Front. Aging Neurosci., 6, 187.
[Pope 2014] Pope, D.; Madura, J.D.; Cascio, M. beta-Amyloid and neprilysin computational studies identify critical residues implicated in binding specificity (2014), J. Chem. Inf. Model., 54, 1157-1165.
[Sato 2012] Sato, K.; Tanabe, C.; Yonemura, Y.; Watahiki, H.; Zhao, Y.; Yagishita, S.; Ebina, M.; Suo, S.; Futai, E.; Murata, M.; Ishiura, S. Localization of mature neprilysin in lipid rafts (2012), J. Neurosci. Res., 90, 870-877.
[Sexton 2012] Sexton, T.; Hitchcook, L.J.; Rodgers, D.W.; Bradley, L.H.; Hersh, L.B. Active site mutations change the cleavage specificity of neprilysin (2012), PLoS ONE, 7, e32343.
[Morisaki 2013] Morisaki, N.; Ohuchi, A.; Moriwaki, S. The role of neprilysin in regulating the hair cycle (2013), PLoS ONE, 8, e55947.
[Webster 2014] Webster, C.I.; Burrell, M.; Olsson, L.L.; Fowler, S.B.; Digby, S.; Sandercock, A.; Snijder, A.; Tebbe, J.; Haupts, U.; Grudzinska, J.; Jermutus, L.; Andersson, C. Engineering neprilysin activity and specificity to create a novel therapeutic for Alzheimers disease (2014), PLoS ONE, 9, e104001.
[Chin-Chan 2015] Chin-Chan, M.; Segovia, J.; Quintanar, L.; Arcos-Lopez, T.; Hersh, L.B.; Chow, K.M.; Rodgers, D.W.; Quintanilla-Vega, B. Mercury reduces the enzymatic activity of neprilysin in differentiated SH-SY5Y cells (2015), Toxicol. Sci., 145, 128-137.
[Poras 2017] Poras, H.; Patouret, R.; Leiris, S.; Ouimet, T.; Fournie-Zaluski, M.C.; Roques, B.P. Substituted alpha-mercaptoketones, new types of specific neprilysin inhibitors (2017), Bioorg. Med. Chem. Lett., 27, 3883-3890 .
[McKinnie 2016] McKinnie, S.M.; Fischer, C.; Tran, K.M.; Wang, W.; Mosquera, F.; Oudit, G.Y.; Vederas, J.C. The metalloprotease neprilysin degrades and inactivates apelin peptides (2016), ChemBioChem, 17, 1495-1498 .
[Hornung 2019] Hornung, K.; Zampar, S.; Engel, N.; Klafki, H.; Liepold, T.; Bayer, T.A.; Wiltfang, J.; Jahn, O.; Wirths, O. N-terminal truncated Abeta4-42 is a substrate for neprilysin degradation in vitro and in vivo (2019), J. Alzheimers Dis., 67, 849-858 .
[Moss 2018] Moss, S.; Subramanian, V.; Acharya, K.R. High resolution crystal structure of substrate-free human neprilysin (2018), J. Struct. Biol., 204, 19-25 .
[Ul-Haq 2016] Ul-Haq, Z.; Usmani, S.; Iqbal, S.; Zia, S.R. In silico based investigation of dynamic variations in neprilysin (NEP and NEP2) proteins for extracting the point of specificity (2016), Mol. Biosyst., 12, 1024-1036 .
[de Oliveira 2018] de Oliveira, R.W.; Julian, G.S.; Perry, J.C.; Tufik, S.; Chagas, J.R. Chronic intermittent hypoxia induces changes on the expression and activity of neprilysin (EC 3.4.24.11) in the brain of rats (2018), Neurosci. Lett., 678, 43-47 .
[Becker 2018] Becker, M.; Moore, A.; Naughton, M.; Boland, B.; Siems, W.E.; Walther, T. Neprilysin degrades murine amyloid-beta (Abeta) more efficiently than human Abeta further implication for species-specific amyloid accumulation (2018), Neurosci. Lett., 686, 74-79 .
[Chen 2016] Chen, P.T.; Chen, C.L.; Lin, L.T.; Lo, C.H.; Hu, C.J.; Chen, R.P.; Wang, S.S. Design of peptide substrate for sensitively and specifically detecting two Abeta-degrading enzymes neprilysin and angiotensin-converting enzyme (2016), PLoS ONE, 11, e0153360 .
[Burrell 2016] Burrell, M.; Henderson, S.J.; Ravnefjord, A.; Schweikart, F.; Fowler, S.B.; Witt, S.; Hansson, K.M.; Webster, C.I. Neprilysin inhibits coagulation through proteolytic inactivation of fibrinogen (2016), PLoS ONE, 11, e0158114 .
[Schiering 2016] Schiering, N.; DArcy, A.; Villard, F.; Ramage, P.; Logel, C.; Cumin, F.; Ksander, G.M.; Wiesmann, C.; Karki, R.G.; Mogi, M. Structure of neprilysin in complex with the active metabolite of sacubitril (2016), Sci. Rep., 6, 27909 .